Peptidoglycan biosynthesis in Acidiphilium cryptum (strain JF-5)

Class: Cell wall biogenesis

Member: D-alanine--D-alanine ligase, gene ddl (Acry_0066), UniProt A5FUL3, EC 6.3.2.4
  2 D-alanine + ATP = D-alanyl-D-alanine + ADP + phosphate + H(+) [RHEA:11224]
  Cofactors: Mg(2+), Mn(2+)
  Location: Cytoplasm
  Function: Cell wall formation.
  Evidence for the pathway: by sequence model
Member: Phospho-N-acetylmuramoyl-pentapeptide-transferase, gene mraY (Acry_0060), UniProt A5FUK7, EC 2.7.8.13
  UDP-N-acetyl-alpha-D-muramoyl-L-alanyl-gamma-D-glutamyl-meso-2,6-diaminopimeloyl-D-alanyl-D-alanine + di-trans,octa-cis-undecaprenyl phosphate = di-trans,octa-cis-undecaprenyl diphospho-N-acetyl-alpha-D-muramoyl-L-alanyl-D-glutamyl-meso-2,6-diaminopimeloyl-D-alanyl-D-alanine + UMP [RHEA:28386]
  Cofactors: Mg(2+)
  Location: Cell inner membrane; Multi-pass membrane protein
  Function: Catalyzes the initial step of the lipid cycle reactions in the biosynthesis of the cell wall peptidoglycan: transfers peptidoglycan precursor phospho-MurNAc-pentapeptide from UDP-MurNAc-pentapeptide onto the lipid carrier undecaprenyl phosphate, yielding undecaprenyl-pyrophosphoryl-MurNAc-pentapeptide, known as lipid I.
  Evidence for the pathway: by sequence model
Member: UDP-N-acetylglucosamine 1-carboxyvinyltransferase, gene murA (Acry_1508), UniProt A5FYN4, EC 2.5.1.7
  phosphoenolpyruvate + UDP-N-acetyl-alpha-D-glucosamine = UDP-N-acetyl-3-O-(1-carboxyvinyl)-alpha-D-glucosamine + phosphate [RHEA:18681]
  Location: Cytoplasm
  Function: Cell wall formation. Adds enolpyruvyl to UDP-N-acetylglucosamine.
  Evidence for the pathway: by sequence model
Member: UDP-N-acetylenolpyruvoylglucosamine reductase, gene murB (Acry_0065), UniProt A5FUL2, EC 1.3.1.98
  UDP-N-acetyl-alpha-D-muramate + NADP(+) = UDP-N-acetyl-3-O-(1-carboxyvinyl)-alpha-D-glucosamine + NADPH + H(+) [RHEA:12248]
  Cofactors: FAD
  Location: Cytoplasm
  Evidence for the pathway: by sequence model
Member: UDP-N-acetylmuramate--L-alanine ligase, gene murC (Acry_0064), UniProt A5FUL1, EC 6.3.2.8
  UDP-N-acetyl-alpha-D-muramate + L-alanine + ATP = UDP-N-acetyl-alpha-D-muramoyl-L-alanine + ADP + phosphate + H(+) [RHEA:23372]
  Location: Cytoplasm
  Function: Cell wall formation.
  Evidence for the pathway: by sequence model
Member: UDP-N-acetylglucosamine--N-acetylmuramyl-(pentapeptide) pyrophosphoryl-undecaprenol N-acetylglucosamine transferase, gene murG (Acry_0063), UniProt A5FUL0, EC 2.4.1.227
  di-trans,octa-cis-undecaprenyl diphospho-N-acetyl-alpha-D-muramoyl-L-alanyl-D-glutamyl-meso-2,6-diaminopimeloyl-D-alanyl-D-alanine + UDP-N-acetyl-alpha-D-glucosamine = di-trans,octa-cis-undecaprenyl diphospho-[N-acetyl-alpha-D-glucosaminyl-(1->4)]-N-acetyl-alpha-D-muramoyl-L-alanyl-D-glutamyl-meso-2,6-diaminopimeloyl-D-alanyl-D-alanine + UDP + H(+) [RHEA:31227]
  Location: Cell inner membrane; Peripheral membrane protein; Cytoplasmic side
  Function: Cell wall formation. Catalyzes the transfer of a GlcNAc subunit on undecaprenyl-pyrophosphoryl-MurNAc-pentapeptide (lipid intermediate I) to form undecaprenyl-pyrophosphoryl-MurNAc-(pentapeptide)GlcNAc (lipid intermediate II).
  Evidence for the pathway: by sequence model
